Candidate Homo sapiens genes, from OCR of the figure and alias matching: GSTM3, COMT, GSTM2, GSTP1, CYP1B1, CYP1A1

Caption: The pathway of estradiol metabolism in extrahepatic tissues such as those of the breast. Estradiol is metabolized into hydroxyl-estradiols, which are then oxidized to form quinones that react with DNA to form depurinating DNA adducts. Catechol-O-methyltransferase (COMT), glutathione S-transferase 1 (GSTP1), and GSTM3 detoxify hydroxyl-estradiols and quinones via conjugation reactions. Estrogen and other exogenous estrogens are metabolized via the same pathway as estradiol.
Paper: Association between polymorphisms in estrogen metabolism genes and breast cancer development in Chinese women. Juanjuan Qiu, et al. Medicine (Baltimore). 2018 Nov;97(47):e13337. PMC6393086, F1
Pathway figure: The pathway of estradiol metabolism in extrahepatic tissues such as those of the breast
